EC 2.4.1.343: UDP-Gal:alpha-D-GlcNAc-diphosphoundecaprenol alpha-1,3-galactosyltransferase

Class: Transferases (EC 2.-.-.-) > Glycosyltransferases (EC 2.4.-.-) > Hexosyltransferases (EC 2.4.1.-)
Reaction catalysed:
- N-acetyl-alpha-D-glucosaminyl-di-trans,octa-cis-undecaprenyl diphosphate + UDP-alpha-D-galactose = alpha-D-Gal-(1->3)-alpha-D-GlcNAc-di-trans,octa-cis-undecaprenyl diphosphate + UDP + H(+)
Rhea reactions: N-acetyl-alpha-D-glucosaminyl-di-trans,octa-cis-undecaprenyl diphosphate + UDP-alpha-D-galactose = alpha-D-Gal-(1->3)-alpha-D-GlcNAc-di-trans,octa-cis-undecaprenyl diphosphate + UDP + H(+) (RHEA:50620)
Comments:
- The enzyme is involved in the the biosynthesis of the O-antigen repeating unit of Escherichia coli O3. cf. EC 2.4.1.303.
Cofactors recorded on its proteins: Mg(2+) (1), Mn(2+) (1), Fe(2+) (1)
Pathways recorded on its proteins:
- Bacterial outer membrane biogenesis; LPS O-antigen biosynthesis (1)

Swiss-Prot proteins (1 in 1 organisms):
- Escherichia coli: wclR (B5T072)
